Reaction: UDP (MNXM1102128) + H(+) (MNXM1) + Curcumin monoglucoside (MNXM5106) = curcumin (MNXM1363622) + UDP-alpha-D-glucose (MNXM1364019)
Mass and charge balanced.

The same reaction in each source database:
- ModelSEED: UDP-glucose + Curcumin = UDP + Curcumin monoglucoside
- ModelSEED: Curcumin + UDP-GLUCOSE = UDP + Curcumin monoglucoside

Names: UDP-glucose:curcumin glucosyltransferase; R08813; RXN-7062.c
EC numbers: 2.4.1.-
Source identifiers: ModelSEED rxn13967, ModelSEED rxn24230
MetaNetX MNXR198258
